Caption: Proposed pathways involved in the biosynthesis of the S-LPS of B. melitensis. Overview of the pathways involved in the biosynthesis of the S-LPS of B. melitensis (adapted from Ref. ). The steps leading to N-formylperosamine synthesis and to its polymerization are indicated in blue, and those leading to bactoprenol priming for N-formylperosamine polymerization are depicted in green. Subsequently, the O-PS is translocated to the periplasm by the Wzm/Wzt ABC transporter (also in blue) and ligated to the core oligosaccharide that results from the pathways marked in red. The LPS phenotypes obtained by disrupting the different steps (indicated by black triangles) are annotated (R1, R2, or R3). A white-filled triangle (GDP-mannose pathway) indicates a mutation that does not generate an R phenotype, and gray triangles marked with S (middle) indicate a mutation that, while blocking the synthesis of a core lateral branch, does not prevent O-PS linkage to the core. Enzymes disrupted in this study (WadC, Per, WbkD, and ManBcore) are indicated with an ellipse.
Paper: Structural Studies of Lipopolysaccharide-defective Mutants from Brucella melitensis Identify a Core Oligosaccharide Critical in Virulence. Carolina Fontana, et al. J Biol Chem. 2016 Apr 1;291(14):7727-7741. PMC4817197, F1
Pathway figure: Proposed pathways involved in the biosynthesis of the S-LPS of B
